epiglucan
organism not stated, Comparative Toxicogenomics Database, MeSH C033671

Effects on cell and tissue processes:
- epiglucan affects regulation of immune system process (PMID 11697245)
